# Pentobarbital Drug Metabolism Action Pathway (SMP0142771, PW144439)

Organism: Homo sapiens
Category: Metabolite Pathway / Drug Action

## Compounds and other labels in the diagram
Pentobarbital